Triglycerides
Mytilus galloprovincialis, Comparative Toxicogenomics Database, MeSH D014280

Effects on cell and tissue processes:
- [bisphenol A results in decreased positive regulation of triglyceride transport] which results in decreased secretion of Triglycerides, in Hepatopancreas, Cells, Cultured (PMID 27626137)
- [perfluorooctane sulfonic acid results in decreased positive regulation of triglyceride transport] which results in decreased secretion of Triglycerides, in Hepatopancreas, Cells, Cultured (PMID 27626137)
